MNXR97059: Cytidylate kinase (CMP,dATP)

Reaction: CDP + dADP = CMP + dATP
Mass and charge balanced.
Compounds:
- CDP (MNXM1102191; chebi:58069), C9H12N3O11P2, charge -3, SMILES NC1=NC(=O)N([C@@H]2O[C@H](COP(=O)([O-])OP(=O)([O-])[O-])[C@@H](O)[C@H]2O)C=C1
- dADP (MNXM735047; chebi:57667), C10H12N5O9P2, charge -3, SMILES NC1=NC=NC2=C1N=CN2[C@H]1C[C@H](O)[C@@H](COP(=O)([O-])OP(=O)([O-])[O-])O1
- CMP (MNXM1103302; chebi:60377), C9H12N3O8P, charge -2, SMILES NC1=NC(=O)N([C@@H]2O[C@H](COP(=O)([O-])[O-])[C@@H](O)[C@H]2O)C=C1
- dATP (MNXM286; chebi:61404), C10H12N5O12P3, charge -4, SMILES NC1=NC=NC2=C1N=CN2[C@H]1C[C@H](O)[C@@H](COP(=O)([O-])OP(=O)([O-])OP(=O)([O-])[O-])O1

The same reaction in each source database:
- BiGG CYTK8 (Cytidylate kinase (CMP,dATP)): CDP C9H12N3O11P2 + DADP C10H12N5O9P2 = CMP C9H12N3O8P + DATP C10H12N5O12P3
- BiGG CYTK8n (Cytidylate kinase (CMP,dATP),nuclear): CDP C9H12N3O11P2 + DADP C10H12N5O9P2 = CMP C9H12N3O8P + DATP C10H12N5O12P3
- VMH CYTK8: dATP + CMP => dADP + CDP
- VMH CYTK8n: CMP + dATP => CDP + dADP
